glutathione gamma-glutamate hydrolase
Rhea reaction RHEA:28807

Enzyme classification: EC 3.4.19.13, glutathione gamma-glutamate hydrolase
Equation: glutathione + H2O = L-cysteinylglycine + L-glutamate
Left side:
- glutathione [glutathionate(1−)]: CHEBI:57925; formula C10H16N3O6S, charge -1; SMILES [NH3+][C@@H](CCC(=O)N[C@@H](CS)C(=O)NCC(=O)[O-])C(=O)[O-]
- H2O [water]: CHEBI:15377; formula H2O, charge 0; SMILES O
Right side:
- L-cysteinylglycine [L-cysteinylglycine zwitterion]: CHEBI:61694; formula C5H10N2O3S, charge 0; SMILES [NH3+][C@@H](CS)C(=O)NCC(=O)[O-]
- L-glutamate [L-glutamate(1−)]: CHEBI:29985; formula C5H8NO4, charge -1; SMILES [NH3+][C@@H](CCC(=O)[O-])C(=O)[O-]
Reaction SMILES (left to right): [NH3+][C@@H](CCC(=O)N[C@@H](CS)C(=O)NCC(=O)[O-])C(=O)[O-].[H]O[H]>>[NH3+][C@@H](CS)C(=O)NCC(=O)[O-].[NH3+][C@@H](CCC(=O)[O-])C(=O)[O-]
Status: approved, chemically balanced.
Gene Ontology function: GO:0036374 glutathione gamma-glutamate hydrolase
Cross-references: Reactome R-HSA-8943279.3; KEGG R00494; MetaCyc RXN-12618

Enzymes curated in Swiss-Prot (34 proteins, 19 organisms):
- Homo sapiens (Human): GGT3P, Putative glutathione hydrolase 3 proenzyme (A6NGU5; by similarity); GGT1, Glutathione hydrolase 1 proenzyme (P19440; physiological direction left-to-right; experimental; PMID:17924658, PMID:21447318); GGT5, Glutathione hydrolase 5 proenzyme (P36269; physiological direction left-to-right; experimental; PMID:1676842, PMID:21447318); GGT6, Glutathione hydrolase 6 (Q6P531; physiological direction left-to-right; by similarity); GGT7, Glutathione hydrolase 7 (Q9UJ14; physiological direction left-to-right; by similarity)
- Pseudomonas sp. (strain A14): ggt, Glutathione hydrolase proenzyme (P36267; experimental; PMID:7765305)
- Rattus norvegicus (Rat): Ggt1, Glutathione hydrolase 1 proenzyme (P07314; physiological direction left-to-right; experimental; PMID:6122208); Ggt6, Glutathione hydrolase 6 (Q6IE08; physiological direction left-to-right; by similarity); Ggt7, Glutathione hydrolase 7 (Q99MZ4; physiological direction left-to-right; by similarity); Ggt5, Glutathione hydrolase 5 proenzyme (Q9QWE9; physiological direction left-to-right; by similarity)
- Saccharomyces cerevisiae (strain ATCC 204508 / S288c) (Baker's yeast): ECM38, Glutathione hydrolase proenzyme (Q05902; experimental; PMID:6102906, PMID:6143552)
- Arabidopsis thaliana (Mouse-ear cress): GGT2, Glutathione hydrolase 2 (Q680I5); GGT1, Glutathione hydrolase 1 (Q8VYW6); GGT3, Glutathione hydrolase 3 (Q9M0G0)
- Aspergillus flavus (strain ATCC 200026 / FGSC A1120 / IAM 13836 / NRRL 3357 / JCM 12722 / SRRC 167): ustH, Glutathione hydrolase (B8NM71; by similarity)
- Bacillus subtilis (strain 168): ywrD, Glutathione hydrolase-like YwrD proenzyme (O05218); ggt, Glutathione hydrolase proenzyme (P54422)
- Bacillus subtilis subsp. natto: ggt, Glutathione hydrolase proenzyme (P63186)
- Bos taurus (Bovine): GGT6, Glutathione hydrolase 6 (A7YWM1; physiological direction left-to-right; by similarity); GGT7, Glutathione hydrolase 7 (Q0V8L2; physiological direction left-to-right; by similarity)
- Escherichia coli (strain K12): ggt, Glutathione hydrolase proenzyme (P18956; curator inference; PMID:2877974)
- Mus musculus (Mouse): Ggt1, Glutathione hydrolase 1 proenzyme (Q60928; physiological direction left-to-right; by similarity); Ggt6, Glutathione hydrolase 6 (Q6PDE7; physiological direction left-to-right; by similarity); Ggt7, Glutathione hydrolase 7 (Q99JP7; physiological direction left-to-right; by similarity); Ggt5, Glutathione hydrolase 5 proenzyme (Q9Z2A9; physiological direction left-to-right; by similarity)
- Penicillium shearii (Eupenicillium shearii): kpbP, Glutathione hydrolase proenzyme kpbP (P9WEC7; by similarity)
- Pseudomonas aeruginosa (strain ATCC 15692 / DSM 22644 / CIP 104116 / JCM 14847 / LMG 12228 / 1C / PRS 101 / PAO1): ggt, Glutathione hydrolase proenzyme (Q9I406)
- Pseudomonas sp. (strain SE83): acyI, Acylase ACY 1 proenzyme (P15557)
- Pseudomonas sp. (strain V22): acyI, Acylase ACY 1 proenzyme (Q05053)
- Schizosaccharomyces pombe (strain 972 / ATCC 24843) (Fission yeast): ggt2, Glutathione hydrolase proenzyme 2 (O14194); ggt1, Glutathione hydrolase proenzyme 1 (Q9US04)
- Sus scrofa (Pig): GGT1, Glutathione hydrolase 1 proenzyme (P20735; physiological direction left-to-right; by similarity)
- Synechocystis sp. (strain ATCC 27184 / PCC 6803 / Kazusa): ggt, Glutathione hydrolase proenzyme (P74181)
- Trichophyton mentagrophytes (strain ATCC MYA-4681 / CBS 112371) (Arthroderma benhamiae): ARB_02921, Glutathione hydrolase proenzyme (D4B387; by similarity)

Literature: PMID:8099811, PMID:17135273, PMID:17561001, PMID:16618936, PMID:8104180, PMID:12207027, PMID:21447318
